Organism: Homo sapiens

Receptors in cell-cell communication lists:
LRP1 (Prolow-density lipoprotein receptor-related protein 1): listed by Baccin 2019 (via LIANA), CellTalkDB, Cellinker (via LIANA), ConnectomeDB2025, EMBRACE (via LIANA), LIANA consensus, NicheNet v2, OmniPath ligrecextra, connectomeDB2020; secreted ligand; inferred from the human pair; PMID 14585398
LRP6 (Low-density lipoprotein receptor-related protein 6): listed by Baccin 2019 (via LIANA), CellTalkDB, Cellinker (via LIANA), ConnectomeDB2025, EMBRACE (via LIANA), LIANA consensus, NicheNet v2, OmniPath ligrecextra, connectomeDB2020; secreted ligand; inferred from the human pair; stimulation; PMID 15105373, 18528331
NTRK1 (High affinity nerve growth factor receptor): listed by Baccin 2019 (via LIANA), CellTalkDB, Cellinker (via LIANA), ConnectomeDB2025, EMBRACE (via LIANA), LIANA consensus, NicheNet v2, OmniPath ligrecextra, connectomeDB2020; secreted ligand; PMID 15601748
ERBB4 (Receptor tyrosine-protein kinase erbB-4): listed by Baccin 2019 (via LIANA), CellTalkDB, Cellinker (via LIANA), EMBRACE (via LIANA), LIANA consensus, NicheNet v2, OmniPath ligrecextra, Qiao 2014; PMID 26198319, 32196115, 12297288
ITGA5 (Integrin alpha-5): listed by CellTalkDB, ConnectomeDB2025, EMBRACE (via LIANA), LIANA consensus, NicheNet v2, OmniPath ligrecextra, Qiao 2014, connectomeDB2020; secreted ligand; inferred from the human pair; PMID 26198319, 32196115, 18167060, 16457822
ITGB2 (Integrin beta-2): listed by CellTalkDB, Cellinker (via LIANA), ConnectomeDB2025, EMBRACE (via LIANA), LIANA consensus, NicheNet v2, OmniPath ligrecextra, connectomeDB2020; secreted ligand; stimulation; PMID 12736251, 12036876
ITGAM (Integrin alpha-M): listed by CellTalkDB, Cellinker (via LIANA), ConnectomeDB2025, LIANA consensus, NicheNet v2, OmniPath ligrecextra, connectomeDB2020; secreted ligand; stimulation; PMID 12736251, 12036876
FGFR2 (Fibroblast growth factor receptor 2): listed by Baccin 2019 (via LIANA), ConnectomeDB2025, LIANA consensus, NicheNet v2, connectomeDB2020; secreted ligand; PMID 23142580
IGF2R (Cation-independent mannose-6-phosphate receptor): listed by Baccin 2019 (via LIANA), ConnectomeDB2025, LIANA consensus, NicheNet v2, connectomeDB2020; secreted ligand; inferred from the human pair; PMID 22511630
EGFR (Epidermal growth factor receptor): listed by CellTalkDB, ConnectomeDB2025, LIANA consensus; PMID 23929714
FGFR1 (Fibroblast growth factor receptor 1): listed by ConnectomeDB2025; PMID 21914781
FGFR3 (Fibroblast growth factor receptor 3): listed by ConnectomeDB2025; PMID 23142580
ITGA2B+ITGB3: listed by Baccin 2019 (via LIANA)
ITGA5+ITGB1: listed by Baccin 2019 (via LIANA)
ITGAV+ITGB3: listed by Baccin 2019 (via LIANA)
ITGB1 (Integrin beta-1): listed by ConnectomeDB2025; PMID 21771732
TGFBR1 (TGF-beta receptor type-1): listed by ConnectomeDB2025; PMID 39095854

Ligand: CCN2
Protein name: CCN family member 2